MNXR135519: reaction in the MetaNetX namespace

Reaction: tetracenomycin M (MNXM12992) = tetracenomycin F2 (MNXM1372100)
Not balanced or not checked.
Compounds:
- tetracenomycin M (MNXM12992; chebi:32208), C19H16O7, charge 0, SMILES CC1(O)CC(O)CC2=C1C(O)=C1C(=O)C3=C(C=C(O)C=C3O)C(=O)C1=C2
- tetracenomycin F2 (MNXM1372100; metacycM:CPD-15936), C20H15O8, charge -1, SMILES CC(=O)C1=C(CC(=O)CC(=O)[O-])C=C2C=C3C=C(O)C=C(O)C3=C(O)C2=C1O

The same reaction in each source database:
- ModelSEED rxn07144: Tetracenomycin F2 = Tetracenomycin M
